nefazodone
Type: synthetic organic, approved drug

Targets:
1. 5-HT2A receptor [HTR2A] (antagonist; pKi 8.2; human; PMID 21823597)
2. CYP3A4 [CYP3A4] (inhibitor, inhibition; pKi 6.0; human; PMID 22409598, 10445380)
3. NET [SLC6A2] (inhibitor, inhibition, non-selective; pKd 6.4; human; PMID 9871604)
4. SERT [SLC6A4] (inhibitor, inhibition, non-selective; pKd 6.7; human; PMID 9871604)